The SARS9b (SARS9b) Family (TC 9.B.376)
=======================================

Transporter Classification Database family. Class 9: Incompletely Characterized Transport Systems; subclass 9.B: Putative transport proteins.

The SARS9b (SARS9b) Family This family, like the SARS3b (9.B.375) family, consists of proteins with 3 possible TMSs with low levels of hydrophobicity.